Target: PFDN1
Organism: Homo sapiens
Identifier: O60925
Protein name: Prefoldin subunit 1

Regulation collected from pathway and interaction resources:
1. MAP3K3 (Mitogen-activated protein kinase kinase kinase 3) acts on PFDN1 [PhosphoPoint, SPIKE; PMID 14743216, 17145710]
2. AR (Androgen receptor) regulates transcription of PFDN1 [HTRIdb; PMID 20610535]
3. FOXP3 (Forkhead box protein P3) regulates transcription of PFDN1 [HTRIdb; PMID 20554955]
4. Binding partners, no direction known: ACTB [HPRD, SPIKE; PMID 11535601, 16189514]; CEP126 [HPRD, SPIKE; PMID 16169070, 17145710]; DEFA1B [HPRD, SPIKE; PMID 16169070]; GIT1 [HINT, HPRD, IntAct, Lit-BM-17, SPIKE; PMID 33961781, 16169070, 21900206]; GPRASP1 [HPRD, SPIKE; PMID 16169070]; HAP1 [HPRD, SPIKE; PMID 16169070, 16713569]; HIP1 [HPRD, SPIKE; PMID 16169070]; IMMT [HPRD, Lit-BM-17, SPIKE; PMID 16169070, 21900206, 16713569]; LRIF1 [HPRD, SPIKE; PMID 16169070]; MED31 [HPRD, SPIKE; PMID 16169070]; PFDN2 [HINT, HPRD, IntAct; PMID 14634002, 16876117, 30955883, 33961781, 36493755]; PSME1 [HPRD, SPIKE; PMID 16169070]; RPLP1 [HPRD, SPIKE; PMID 16169070]; SYNDIG1 [HPRD, SPIKE; PMID 16169070]

Intercellular roles and location: intracellular